[111In]DOTA-NOC-ATE
Type: peptide

Targets:
- SST2 receptor [SSTR2] (agonist, full agonist; pIC50 8.7; human; PMID 15709181)
- SST3 receptor [SSTR3] (agonist, full agonist; pIC50 7.9; human; PMID 15709181)
- SST5 receptor [SSTR5] (agonist, full agonist; pIC50 8.4; human; PMID 15709181)